GNAS, GNAS complex locus (Homo sapiens)

Lipid-related gene in the LIPID MAPS Proteome Database (LMP006612). Gene ID 2778. UniProt P63092, O95467.

Synonyms: AHO; C20orf45; GNAS1; GPSA; GSA; GSP; NESP; PHP1A; PHP1B; PHP1C; POH
Map Location: 20q13.3
Summary: This locus has a highly complex imprinted expression pattern. It gives rise to maternally, paternally, and biallelically expressed transcripts that are derived from four alternative promoters and 5' exons. Some transcripts contain a differentially methylated region (DMR) at their 5' exons, and this DMR is commonly found in imprinted genes and correlates with transcript expression. An antisense transcript is produced from an overlapping locus on the opposite strand. One of the transcripts produced from this locus, and the antisense transcript, are paternally expressed noncoding RNAs, and may regulate imprinting in this region. In addition, one of the transcripts contains a second overlapping ORF, which encodes a structurally unrelated protein - Alex. Alternative splicing of downstream exons is also observed, which results in different forms of the stimulatory G-protein alpha subunit, a key element of the classical signal transduction pathway linking receptor-ligand interactions with the activation of adenylyl cyclase and a variety of cellular reponses. Multiple transcript variants encoding different isoforms have been found for this gene. Mutations in this gene result in pseudohypoparathyroidism type 1a, pseudohypoparathyroidism type 1b, Albright hereditary osteodystrophy, pseudopseudohypoparathyroidism, McCune-Albright syndrome, progressive osseus heteroplasia, polyostotic fibrous dysplasia of bone, and some pituitary tumors. [provided by RefSeq, Aug 2012]
Disease: ACTH-independent macronodular adrenal hyperplasia 1 (AIMAH1) [MIM
Disease: GNAS hyperfunction (GNASHYP) [MIM
Disease: Pseudohypoparathyroidism 1B (PHP1B) [MIM
Ptm: Binds keratan sulfate chains.
Ptm: May be proteolytically processed to give rise to a number of active peptides.
Similarity: Belongs to the NESP55 family.
Subcellular Location: Cytoplasmic vesicle, secretory vesicle {ECO
KEGG pathways: cAMP signaling pathway; Inflammatory mediator regulation of TRP channels; Oxytocin signaling pathway; Platelet activation
GO process: female pregnancy (NAS); negative regulation of multicellular organism growth (ISS); protein secretion (NAS); response to parathyroid hormone (IMP)
GO component: cytoplasm (IDA); cytoplasmic vesicle (IEA); extracellular region (IEA); nucleus (IDA); perinuclear region of cytoplasm (IDA)
Domains: Neuroendocrine-specific golgi P55